# POLDIP3
Organism: Homo sapiens
Identifier: Q8WUT1

Regulation collected from pathway and interaction resources:
- Binding partners, no direction known: LZTS2 [HuRI, IntAct; PMID 25416956, 32296183]

Intercellular roles and location: intracellular
NetPath pathways: Thymic stromal lymphopoietin (TSLP)